Organism: Pseudomonas aeruginosa PAO1
Location: Cytoplasm
General function: Involved in transferase activity
Specific function: Acetyl-CoA + L-serine = CoA + O-acetyl-L- serine

## Metabolites
Acetyl-CoA; Coenzyme A; L-Serine; O-Acetylserine

## Gene Ontology
Component: cell part; cytoplasm; intracellular part
Function: acyltransferase activity; catalytic activity; O-acyltransferase activity; serine O-acetyltransferase activity; serine O-acyltransferase activity; transferase activity; transferase activity, transferring acyl groups; transferase activity, transferring acyl groups other than amino-acyl groups
Process: cellular amino acid and derivative metabolic process; cellular amino acid metabolic process; cellular metabolic process; cysteine biosynthetic process from serine; L-serine metabolic process; metabolic process; serine family amino acid metabolic process

Protein: Serine acetyltransferase (cysE, PA3816); also called SAT